Pathway figure: Radioactive 125I Seed Inhibits the Cell Growth, Migration, and Invasion of Nasopharyngeal Carcinoma by Triggering DNA Damage and Inactivating VEGF-A/ERK Signaling
Paper: Radioactive 125I Seed Inhibits the Cell Growth, Migration, and Invasion of Nasopharyngeal Carcinoma by Triggering DNA Damage and Inactivating VEGF-A/ERK Signaling. Yunhong Tian, et al. PLoS One. 2013;8(9):e74038. PMC3769370, F8
Text mining of the figure suggests these Homo sapiens genes: VEGFA, ATR, ATM, CCNB1

Caption: 125I seeds caused DNA damage to activate the sensory ATM/ATR kinases, finally results in cell apoptosis and G2/M arrest. At the same time, 125I seeds inhibit cells migration by inactivation VEGF-A/ERK pathway. VEGF-A which can increase p-ERK levels was inhibited by 125I seeds to regulate cellular proliferation, survival and migration.
